Ortholog: small nucleolar RNA SNORD44
KEGG ortholog K26301
Symbol: SNORD44, U44

Genes in model organisms:
- Homo sapiens (human): 124900341, SNORD44
- Mus musculus (house mouse): Gm23212
- Rattus norvegicus (rat): 120096385, 120097215
